Organism: Stenotrophomonas maltophilia (strain K279a)

Member: tRNA (guanine-N(7)-)-methyltransferase, gene trmB (Smlt3776), UniProt B2FSD1, EC 2.1.1.33
  guanosine(46) in tRNA + S-adenosyl-L-methionine = N(7)-methylguanosine(46) in tRNA + S-adenosyl-L-homocysteine [RHEA:42708]
  Evidence for the pathway: by sequence model

Pathway: N(7)-methylguanine-tRNA biosynthesis (trna modification) in Stenotrophomonas maltophilia (strain K279a).
